Measured equilibrium constants and enthalpies of enzyme-catalysed reactions
oxaloacetate(aq) + propanoyl-CoA(aq) = pyruvate(aq) + methylmalonyl-CoA(aq)
  Wood H.G.; Stjernholm R.; Proc. Natl. Acad. Sci. USA; 47 289 (1961). Method: enzymatic assay and spectrophotometry. Buffer: Tris (0.025 mol dm-3) + HCl.
  - K' 1.9, T 303.15 K, pH 6.5, rating B

Thermodynamics of the reactions of methylmalonyl-CoA carboxyltransferase (EC 2.1.3.1), NIST TECRDB.